Equation: lithocholate + ATP + CoA = lithocholoyl-CoA + AMP + diphosphate
Participants:
- lithocholate: CHEBI:29744; formula C24H39O3, charge -1; SMILES C[C@H](CCC(=O)[O-])[C@H]1CC[C@H]2[C@@H]3CC[C@@H]4C[C@H](O)CC[C@]4(C)[C@H]3CC[C@]12C
- ATP [ATP(4−)]: CHEBI:30616; formula C10H12N5O13P3, charge -4; SMILES Nc1ncnc2c1ncn2[C@@H]1O[C@H](COP(=O)([O-])OP(=O)([O-])OP(=O)([O-])[O-])[C@@H](O)[C@H]1O
- CoA [coenzyme A(4−)]: CHEBI:57287; formula C21H32N7O16P3S, charge -4; SMILES CC(C)(COP(=O)([O-])OP(=O)([O-])OC[C@H]1O[C@@H](n2cnc3c(N)ncnc32)[C@H](O)[C@@H]1OP(=O)([O-])[O-])[C@@H](O)C(=O)NCCC(=O)NCCS
- lithocholoyl-CoA [lithocholyl-CoA(4−)]: CHEBI:87438; formula C45H70N7O18P3S, charge -4; SMILES C[C@H](CCC(=O)SCCNC(=O)CCNC(=O)[C@H](O)C(C)(C)COP(=O)([O-])OP(=O)([O-])OC[C@H]1O[C@@H](n2cnc3c(N)ncnc32)[C@H](O)[C@@H]1OP(=O)([O-])[O-])[C@H]1CC[C@H]2[C@@H]3CC[C@@H]4C[C@H](O)CC[C@]4(C)[C@H]3CC[C@]12C
- AMP [adenosine 5'-monophosphate(2−)]: CHEBI:456215; formula C10H12N5O7P, charge -2; SMILES Nc1ncnc2c1ncn2[C@@H]1O[C@H](COP(=O)([O-])[O-])[C@@H](O)[C@H]1O
- diphosphate [diphosphate(3−)]: CHEBI:33019; formula HO7P2, charge -3; SMILES O=P([O-])([O-])OP(=O)([O-])O
Reaction SMILES (left to right): [H][C@]12CC[C@]3([H])[C@]([H])(CC[C@@]4(C)[C@@]3([H])CC[C@]4([H])[C@H](C)CCC(=O)[O-])[C@@]1(C)CC[C@@H](O)C2.NC1=NC=NC2=C1N=CN2[C@@H]1O[C@H](COP(=O)([O-])OP(=O)([O-])OP(=O)([O-])[O-])[C@@H](O)[C@H]1O.CC(C)(COP(=O)([O-])OP(=O)([O-])OC[C@H]1O[C@@H](N2C=NC3=C2N=CN=C3N)[C@H](O)[C@@H]1OP(=O)([O-])[O-])[C@@H](O)C(=O)NCCC(=O)NCCS>>[H][C@]12CC[C@@]3([H])[C@]4([H])CC[C@]([H])([C@]([H])(C)CCC(=O)SCCNC(=O)CCNC(=O)[C@H](O)C(C)(C)COP(=O)([O-])OP(=O)([O-])OC[C@H]5O[C@@H](N6C=NC7=C6N=CN=C7N)[C@H](O)[C@@H]5OP(=O)([O-])[O-])[C@@]4(C)CC[C@]3([H])[C@@]1(C)CC[C@@H](O)C2.NC1=NC=NC2=C1N=CN2[C@@H]1O[C@H](COP(=O)([O-])[O-])[C@@H](O)[C@H]1O.O=P([O-])([O-])OP(=O)([O-])O
Status: approved, chemically balanced.
Specific form of: a carboxylate + ATP + CoA = an acyl-CoA + AMP + diphosphate (RHEA:24336)

Enzymes curated in Swiss-Prot (3 proteins, 3 organisms):
- Homo sapiens (Human): SLC27A5 (Q9Y2P5; physiological direction left-to-right; experimental; PMID:11980911)
- Mus musculus (Mouse): Slc27a5 (Q4LDG0; physiological direction left-to-right; by similarity)
- Rattus norvegicus (Rat): Slc27a5 (Q9ES38; physiological direction left-to-right; by similarity)

Literature: PMID:11980911

Enzyme classification: EC 6.2.1.7, cholate--CoA ligase
Gene Ontology function: GO:0047747 cholate-CoA ligase activity
Rhea entry RHEA:47136.
